Ortholog: Rab effector Noc2
KEGG ortholog K19939
Symbol: RPH3AL

Functional classification:
  KEGG Orthology (KO) > Brite Hierarchies > Protein families: genetic information processing > Membrane trafficking
  Membrane trafficking > Exocytosis > Small GTPases and associated proteins > Rab associated proteins

Genes in model organisms:
  Homo sapiens (human): RPH3AL
  Mus musculus (house mouse): Rph3al
  Rattus norvegicus (rat): Rph3al

References:
  Handley MT and Burgoyne RD. The Rab27 effector Rabphilin, unlike Granuphilin and Noc2, rapidly exchanges between secretory granules and cytosol in PC12 cells. Biochem Biophys Res Commun 373:275-81 (2008) doi:10.1016/j.bbrc.2008.06.043
